Organism: Mycobacterium sp. (strain JLS)

Sub-pathway: 5-amino-1-(5-phospho-D-ribosyl)imidazole-4-carboxamide from 5-amino-1-(5-phospho-D-ribosyl)imidazole-4-carboxylate
Step 1 of 2: Phosphoribosylaminoimidazole-succinocarboxamide synthase, gene purC (Mjls_4943), UniProt A3Q6D1, EC 6.3.2.6
  5-amino-1-(5-phospho-D-ribosyl)imidazole-4-carboxylate + L-aspartate + ATP = (2S)-2-[5-amino-1-(5-phospho-beta-D-ribosyl)imidazole-4-carboxamido]succinate + ADP + phosphate + 2 H(+) [RHEA:22628]
  Evidence for the pathway: by sequence model

Sub-pathway: 5-formamido-1-(5-phospho-D-ribosyl)imidazole-4-carboxamide from 5-amino-1-(5-phospho-D-ribosyl)imidazole-4-carboxamide (10-formyl THF route)
Step 1 of 1: Bifunctional purine biosynthesis protein PurH, gene purH (Mjls_4699), UniProt A3Q5N7, EC 2.1.2.3, 3.5.4.10
  (6R)-10-formyltetrahydrofolate + 5-amino-1-(5-phospho-beta-D-ribosyl)imidazole-4-carboxamide = 5-formamido-1-(5-phospho-D-ribosyl)imidazole-4-carboxamide + (6S)-5,6,7,8-tetrahydrofolate [RHEA:22192]
  IMP + H2O = 5-formamido-1-(5-phospho-D-ribosyl)imidazole-4-carboxamide [RHEA:18445]
  Evidence for the pathway: by sequence model

Sub-pathway: IMP from 5-formamido-1-(5-phospho-D-ribosyl)imidazole-4-carboxamide
Step 1 of 1: Bifunctional purine biosynthesis protein PurH, gene purH (Mjls_4699), UniProt A3Q5N7, EC 2.1.2.3, 3.5.4.10
  (6R)-10-formyltetrahydrofolate + 5-amino-1-(5-phospho-beta-D-ribosyl)imidazole-4-carboxamide = 5-formamido-1-(5-phospho-D-ribosyl)imidazole-4-carboxamide + (6S)-5,6,7,8-tetrahydrofolate [RHEA:22192]
  IMP + H2O = 5-formamido-1-(5-phospho-D-ribosyl)imidazole-4-carboxamide [RHEA:18445]
  Evidence for the pathway: by sequence model

Pathway: IMP biosynthesis via de novo pathway (purine metabolism) in Mycobacterium sp. (strain JLS).
